Altered energy metabolism in cancer
Altered energy metabolism in cancer. Yi Zhang, et al. Cancer Biol Ther. 2013 Feb 1;14(2):81-89. PMC3572003, F1

Figure 1. Schematic representation of the glucose metabolism in cancer cells. Cancer cells increase the uptake and metabolism of glucose by regulating key transporters and enzymes (shown in red font) involved in glycolytic pathways. Key oncogenic pathways are shown in green and key tumor suppressor pathways are shown in purple. The oxidative branch of PPP is required in nucleotide synthesis and dihydroxyacetone phosphate pathway is critical for lipid synthesis.

Candidate Homo sapiens genes, from OCR of the figure and alias matching: MYC, PTEN, LDHA, PDK1
